Pathway: methylglyoxal degradation
Organism: Shewanella sp. (strain W3-18-1)

Class: Secondary metabolite metabolism

Sub-pathway: (R)-lactate from methylglyoxal
Step 2 of 2: Hydroxyacylglutathione hydrolase, gene gloB (Sputw3181_2249), UniProt A1RK78, EC 3.1.2.6
  an S-(2-hydroxyacyl)glutathione + H2O = a 2-hydroxy carboxylate + glutathione + H(+) [RHEA:21864]
  Cofactors: Zn(2+)
  Evidence for the pathway: by sequence model
